Pathway figure: The potential mechanisms of miR-183C in CSN modulating PA keratitis through neuroimmune interactions
Paper: New Insight Into the Neuroimmune Interplay In Pseudomonas aeruginosa Keratitis. Naman Gupta, et al. Ocul Surf. 2025 Oct;38(NA). PMC12335325, F9
Candidate Homo sapiens genes, from OCR of the figure and alias matching: NRP1, PAH, CX3CL1, FPR1, TLR4

Caption: Schematic illustration of the potential mechanisms of miR-183C in CSN modulating PA keratitis through neuroimmune interactions. In Pathway 1, miR-183C regulates CSN density through directly targeting neuronal projection- and axon guidance-related genes, including Nrp139, 40, 43. In Pathway 2, miR-183C regulates the production of chemoattractant neuropeptides by directly targeting the genes encoding these molecules, including Cx3cl140, 73. In Pathway 3, our recent unpublished data73 (reported in ARVO 2025. Manuscript in preparation) suggested that miR-183C regulates PA-induced activation of TG sensory neurons and neuropeptide secretion, including Cx3cl1, by targeting genes encoding receptor molecules involved in PA-induced sensory neuron activation, e.g. Tlr4 and Fpr173. The effects of all three pathways work in concert to control the level of chemoattractant neuropeptides in the cornea, e.g. Cx3cl139, 40, which, in turn, modulates the corneal innate immunity, including both number of CRMCs at steady-state40, 41 and myeloid-cell infiltration during PA keratitis39, 43. By modulating corneal innate immunity, miR-183C in CSN imposes significant impact on the development of PA keratitis, because infiltrating PMN play a major role in bacterial clearance, as well as the destruction of corneal sensory nerves and other corneal tissue, contributing to the severity of the disease. Notes in smaller font are knowledges referred from previous publications or conference abstract with reference numbers specified
